# Nomega,Nomega'-dimethyl-L-arginine dimethylamidohydrolase
KEGG reaction R02513

Equation:
NG,NG-Dimethyl-L-arginine + H2O <=> Dimethylamine + L-Citrulline

Compounds:
- H2O (C00001, H2O)
- L-Citrulline (C00327, C6H13N3O3)
- Dimethylamine (C00543, C2H7N)
- NG,NG-Dimethyl-L-arginine (C03626, C8H18N4O2)

Substrate-product pairs:
- L-Citrulline / NG,NG-Dimethyl-L-arginine (RC00735)
- Dimethylamine / NG,NG-Dimethyl-L-arginine (RC00736)

Enzymes:
- dimethylargininase (EC 3.5.3.18)

Cross-references:
- RHEA: 17308
